Relations of Homo sapiens ALAS1 in HumanCyc, through Pathway Commons
The pairs below are inferred automatically from reactions and complexes. Any citations are for those, not for the pair itself.

ALAS1 catalyses a step that follows the step catalysed by AGXT [PMID 2095458, 6783036]; AGXT2 [PMID 1939222, 2095458, 2158891, 2263504, 9038835, 9783918 and 3 more]; ANPEP [PMID 2095458]; CNDP2 [PMID 2095458, 19346245]; DPEP1 [PMID 2095458, 6293969]; DPEP2 [PMID 2095458, 12738806]; MMUT [PMID 1346616, 1939222, 2095458, 2263504, 2567699, 8990001 and 7 more]; PIPOX [PMID 2095458, 2263504, 10444331, 10642506]; SHMT1 [PMID 627563, 2095458, 8505317]; SHMT2 [PMID 627563, 2095458, 2263504, 8505317, 8611185, 8999870 and 1 more]; SLC36A1 [PMID 2095458, 12809675]; SLC38A5 [PMID 2095458]; SLC6A18 [PMID 2095458, 19478081]; SLC6A5 [PMID 2095458]; SLC6A9 [PMID 2095458].
ALAS1 catalyses a step that precedes the step catalysed by AACS [PMID 2095458]; ABHD14B [PMID 2095458, 31478652]; ACAA1 [PMID 2095458, 6766863, 11330072]; ACAA2 [PMID 2095458, 2263504, 7649996, 7775433, 7923814, 9469587 and 11 more]; ACAT1 [PMID 676035, 1939222, 2095458, 2263504, 3709573, 5725512 and 2 more]; ACAT2 [PMID 2095458, 15733928]; ACLY [PMID 2095458, 22718913]; ACSBG1 [PMID 2095458]; ACSBG2 [PMID 2095458]; ACSF3 [PMID 1939222, 2095458, 15469937, 16121195, 17762044, 21846720]; ACSL1 [PMID 2095458, 2263504, 9784915, 10479480, 10548543, 10675551 and 1 more]; ACSL3 [PMID 2095458, 2263504, 9784915, 10479480, 10675551, 11707336]; ACSL6 [PMID 2095458, 15655248]; ACSM1 [PMID 1939222, 2095458, 2263504, 3297476, 10434065, 11470804 and 2 more]; ACSM3 [PMID 2095458]; ACSM4 [PMID 1939222, 2095458, 3705620, 5862532, 10434065, 12616642 and 1 more]; ACSM5 [PMID 1939222, 2095458, 3705620, 5862532, 10434065, 12616642 and 1 more]; ACSM6 [PMID 2095458]; ACSS1 [PMID 1939222, 2095458, 2263504, 4326157, 11150295, 16121195 and 2 more]; ACSS2 [PMID 2095458, 10843999]; ACSS3 [PMID 1939222, 2095458, 16121195, 16788062, 17762044]; ALDH1B1 [PMID 2095458]; ALDH3A1 [PMID 2095458]; ALDH3B1 [PMID 2095458]; ALDH3B2 [PMID 2095458].
ALAS1 catalyses a step that precedes the step catalysed by ALDH6A1 [PMID 1527093, 1939222, 2095458, 2263504, 6418146, 10947204 and 1 more]; BCKDHA [PMID 1429740, 1939222, 2095458, 2188967, 2263504, 2365818 and 8 more]; BCKDHB [PMID 1429740, 1939222, 2095458, 2188967, 2263504, 2365818 and 10 more]; CPT1A [PMID 2095458, 9691089]; CPT1B [PMID 2095458, 9344464]; CPT1C [PMID 2095458]; CPT2 [PMID 1528846, 1939222, 1988962, 2095458, 2263504, 7711730 and 2 more]; DBT [PMID 1429740, 1939222, 2095458, 2188967, 2263504, 2365818 and 8 more]; DHTKD1 [PMID 1939222, 2095458, 2188967, 9727038, 11752427, 15946682 and 2 more]; DLD [PMID 1429740, 1542694, 1939222, 2095458, 2188967, 2263504 and 19 more]; HADHB [PMID 1550553, 1939222, 2095458, 2263504, 7639525, 7649996 and 14 more]; SCP2 [PMID 2095458, 2263504, 10706581]; SLC27A2 [PMID 2095458, 10198260, 21683154]; SLC27A4 [PMID 2095458, 15653672]; SLC27A5 [PMID 2095458].